Pathway 1—management of a previously healthy child/adolescent, suspected, or probable case of COVID-19
Children's Hospital Management in the COVID-19 Era: The Reorganization of a Tertiary Care Pediatric Emergency Department in Northern Italy. Daniele Donà, et al. Front Pediatr. 2020;8:594831. PMC7710791, F2

(A) Pathway 1—management of a previously healthy child/adolescent, suspected, or probable case of COVID-19. (B) Pathway 2—management of a child/adolescent with chronic disease /immunosuppression suspected or probable case of COVID-19.

Candidate Homo sapiens genes, from OCR of the figure and alias matching: SI, VIM, POR, FER, ACAN
